Olfr161 (MGI:MGI:3032605)
GO-CAM causal activity model. Organism: Mus musculus.

Annotated activities:
- Or1f19 acts causally upstream of or within G protein-coupled receptor signaling pathway [sequence alignment: PMID 14611657]
- Or1f19 acts causally upstream of or within sensory perception of smell [sequence alignment: PMID 14611657]
- Or1f19 has olfactory receptor activity [sequence alignment: PMID 14611657]
Other statements:
- Or1f19 (located in membrane) [sequence alignment: PMID 14611657]